SynGO synapse annotation of SPTB
GO-CAM causal activity model. Organism: Homo sapiens.
Rationale: Fig.2: "The ABD of βI-spectrin specifically enlarges dendritic spine heads" Fig.3: "The ABD of βI-spectrin prevents actin depolymerization" Fig.4: "The ABD of βI-spectrin prevents acute actin depolymerization" Fig.5: "The ABD of βI-spectrin decreases the morphological plasticity of dendritic spines" Fig.6: "Expression of the ABD of βI-spectrin increases the size of the PSD" Fig.7: "The ABD of βI-spectrin enhances single spine AMPAR-mediated synaptic responses". Experimental description: From M&M section: "Organotypic hippocampal slice cultures were prepared with the roller tube method [31]. Briefly, hippocampi were dissected from 5-7 day-old rat pups and cut into 400 um-thick slices with a chopper, under sterile conditions." 9/4/2018 Pim - Overexpression of a human BetaI spectrin; Spectrin beta chain, erythrocytic cDNA was used (accession NM_000347).

Annotated activities:
1. activity of SPTB [confocal microscopy, immunodetection assay, over expression analysis, patch-clamp recording: PMID 21297961]
   part of: modification of postsynaptic actin cytoskeleton (occurs in glutamatergic synapse (part of hippocampal formation)) [PMID 21297961]

Gene products: SPTB